urethanase
KEGG ortholog K28935
Symbol: amdA
EC: 3.5.1.75
